# C1a-C4a:*-O4a:C1z-C1z; C1x-C1y:*-O1a:C1x+C1y-C1x+C1y
KEGG reaction class RC02388 (atom-type changes at the reaction centre, the different atoms and the matched atoms)

Substrate-product pairs:
  Aldosterone / 11-Deoxycorticosterone

Reactions:
  11-Deoxycorticosterone + 3 Reduced adrenal ferredoxin + 3 Oxygen <=> Aldosterone + 3 Oxidized adrenal ferredoxin + 4 H2O (R08949)

Orthologs:
  steroid 11beta-monooxygenase [EC:1.14.15.4] (K00497)
